Automatic matches of the figure's words to Caenorhabditis elegans gene names (unchecked): osm-8, gcn-1, wnk-1, gck-3, gpdh-1, ptr-23, elt-3, elt-2, ogt-1

Caption: The induction of osmotically regulated genes, such as gpdh-1, during hypertonic stress (HTS) is regulated through both transcriptional (blue) and post-transcriptional (red) mechanisms. At least three pathways regulate the transcriptional induction of gpdh-1. First, inhibition of proteins that maintain protein folding and new protein synthesis activate gpdh-1 expression. HTS-induced decreases in protein translation lead to increased gpdh-1 transcription through a gcn-1/2 and wnk-1/gck-3 dependent pathway. Additionally, while significant work shows that HTS causes unique types of protein damage and inhibition of protein homeostasis genes activates the HTSR, the specific signaling mechanisms linking HTS-induced protein damage to gpdh-1 mRNA upregulation are not known. Second, the HTSR transcriptional response is negatively regulated by extracellular proteins that function upstream of the transmembrane protein PTR-23/patched-related protein 23, and the GATA erythroid-like transcription factors ELT-2 and ELT-3. However, ptr-23 is not required for all osmotically regulated gene expression and as such at least one ptr-23 independent pathway must exist. It is unknown if this ptr-23 independent pathway functions through the GATA transcription factors. It also remains unknown if HTS itself can activate ELT-2/-3 through an extracellular protein and PTR-23 independent pathway. Finally, the O-GlcNAc transferase OGT-1 regulates GPDH-1 protein translation through a post-transcriptional pathway. ogt-1 is required for osm-8 and osm-11 phenotypes, suggesting there is some crosstalk between the extracellular protein transcriptional pathway and the ogt-1 post-transcriptional pathway. The precise mechanism by which ogt-1 induces GPDH-1 protein expression is unknown, but it could include regulation of mRNA cleavage, 3’ UTR usage, mRNA export, initiation factor interactions or ribosomal elongation. The output of both the transcriptional and post-transcriptional pathways are two-fold. First, they mediate acclimation that enable animals to survive and reproduce in hypertonic environments. Second, these pathways may also modulate the function of osmosensory neurons such that once acclimation has occurred, behavioral avoidance to hypertonic stimuli is no longer necessary.
Paper: The C. elegans hypertonic stress response: big insights from shrinking worms. Sarel J. Urso, et al. Cell Physiol Biochem. ;55(Suppl 1):89-105. PMC8265315, F1
Pathway figure: Hypertonic stress response pathways in C. elegans
